UMP biosynthesis via de novo pathway in Prochlorococcus marinus (strain AS9601)

Class: Pyrimidine metabolism

Sub-pathway: (S)-dihydroorotate from bicarbonate
Step 2 of 3: Aspartate carbamoyltransferase catalytic subunit, gene pyrB (A9601_02541), UniProt A2BP31, EC 2.1.3.2
  carbamoyl phosphate + L-aspartate = N-carbamoyl-L-aspartate + phosphate + H(+) [RHEA:20013]
  Evidence for the pathway: by sequence model

Sub-pathway: UMP from orotate
Step 2 of 2: Orotidine 5'-phosphate decarboxylase, gene pyrF (A9601_15281), UniProt A2BSQ0, EC 4.1.1.23
  orotidine 5'-phosphate + H(+) = UMP + CO2 [RHEA:11596]
  Evidence for the pathway: by sequence model
